Pathway: L-lysine biosynthesis via DAP pathway
Organism: Chlorobium chlorochromatii (strain CaD3)

Class: Amino-acid biosynthesis

Sub-pathway: (S)-tetrahydrodipicolinate from L-aspartate
Step 3 of 4: 4-hydroxy-tetrahydrodipicolinate synthase, gene dapA (Cag_1734), UniProt Q3APU0, EC 4.3.3.7
  L-aspartate 4-semialdehyde + pyruvate = (2S,4S)-4-hydroxy-2,3,4,5-tetrahydrodipicolinate + H2O + H(+) [RHEA:34171]
  Location: Cytoplasm
  Function: Catalyzes the condensation of (S)-aspartate-beta-semialdehyde [(S)-ASA] and pyruvate to 4-hydroxy-tetrahydrodipicolinate (HTPA).
  Evidence for the pathway: by sequence model
Step 4 of 4: 4-hydroxy-tetrahydrodipicolinate reductase, gene dapB (Cag_1805), UniProt Q3APL9, EC 1.17.1.8
  (S)-2,3,4,5-tetrahydrodipicolinate + NAD(+) + H2O = (2S,4S)-4-hydroxy-2,3,4,5-tetrahydrodipicolinate + NADH + H(+) [RHEA:35323]
  (S)-2,3,4,5-tetrahydrodipicolinate + NADP(+) + H2O = (2S,4S)-4-hydroxy-2,3,4,5-tetrahydrodipicolinate + NADPH + H(+) [RHEA:35331]
  Location: Cytoplasm
  Evidence for the pathway: by sequence model
